Metabolic pathway of folates and biopterin in Leishmania spp
In Silico Structural Insights and
Potential Inhibitor Identification Based on the Benzothiazole Core
for Targeting Leishmania major Pteridine
Reductase 1. Jéssika de O. Viana, et al. ACS Omega. 2025 Jan 14;10(1). PMC11740253, F1

Metabolic pathway of folates and biopterin in Leishmania spp. The folate pathway primarily involves the DHFR-TS enzyme for the formation of dihydrofolate (DHF) and then tetrahydrofolate (THF). If the DHFR enzyme is inhibited, PTR1 provides sufficient folate to ensure the parasite’s survival. The biopterin pathway involves two steps where biopterin is first converted to dihydrobiopterin (DHB) and then DHB to tetrahydrobiopterin (THB). This reaction occurs through the interaction with Asp and Arg residues
